50 reactions in ModelSEED biochemistry, ordered through shared intermediates.

1. rxn01675 | dTTP:alpha-D-glucose-1-phosphate thymidylyltransferase | H+ + Glucose-1-phosphate + TTP <=> PPi + dTDPglucose | EC 2.7.7.24; dG'0 0.2 +/- 0.0 kcal/mol (openTECR)
2. rxn01997 | dTDPglucose 4,6-hydro-lyase | dTDPglucose => H2O + dTDP-4-oxo-6-deoxy-D-glucose | EC 4.2.1.46; dG'0 -9.4 +/- 0.8 kcal/mol (eQuilibrator)
3. rxn02000 | dTDP-4-dehydro-6-deoxy-D-glucose 3,5-epimerase | dTDP-4-oxo-6-deoxy-D-glucose <=> dTDP-4-oxo-L-rhamnose | EC 5.1.3.13; dG'0 -3.0 +/- 0.5 kcal/mol (eQuilibrator)
4. rxn40252 | unnamed reaction | S-Adenosyl-L-methionine + dTDP-4-oxo-L-rhamnose <=> S-Adenosyl-homocysteine + H+ + dTDP-4-oxo-5-C-methyl-L-rhamnose
5. rxn40253 | unnamed reaction | NADH + H+ + dTDP-4-oxo-5-C-methyl-L-rhamnose <=> NAD + dTDP-5-dimethyl-L-lyxose | dG'0 -2.2 +/- 0.4 kcal/mol (eQuilibrator)
6. rxn02002 | dTDP-6-deoxy-L-talose:NADP+ 4-oxidoreductase | NADP + dTDP-6-deoxy-L-talose <=> NADPH + H+ + dTDP-4-oxo-L-rhamnose | EC 1.1.1.134, 1.1.1.344; dG'0 2.2 +/- 0.4 kcal/mol (eQuilibrator)
7. rxn40067 | dTDP-6-deoxy-beta-L-talose:NAD+ 4-oxidoreductase | NAD + dTDP-6-deoxy-L-talose <=> NADH + H+ + dTDP-4-oxo-L-rhamnose | EC 1.1.1.339; dG'0 2.2 +/- 0.4 kcal/mol (eQuilibrator)
8. rxn02003 | dTDP-6-deoxy-L-mannose:NADP+ 4-oxidoreductase | NADP + dTDP-rhamnose <=> NADPH + H+ + dTDP-4-oxo-L-rhamnose | EC 1.1.1.133; dG'0 2.2 +/- 0.4 kcal/mol (eQuilibrator)
9. rxn03957 | dTDP-4-keto-6-Deoxyglucose reductase | NADP + dTDP-D-fucose <=> NADPH + H+ + dTDP-4-oxo-6-deoxy-D-glucose | EC 1.1.1.266; dG'0 5.2 +/- 0.5 kcal/mol (eQuilibrator)
10. rxn03806 | dTDP-4-dehydro-6-deoxy-alpha-D-glucopyranose:dTDP-3-dehydro-6-deoxy-alpha-D-glucopyranose isomerase | dTDP-4-oxo-6-deoxy-D-glucose <=> dTDP-3-oxo-6-deoxy-alpha-D-glucose | EC 5.3.2.4; dG'0 -3.0 +/- 0.5 kcal/mol (eQuilibrator)
11. rxn39717 | dTDP-3-amino-3,6-dideoxy-alpha-D-glucopyranose:2-oxoglutarate aminotransferase | L-Glutamate + dTDP-3-oxo-6-deoxy-alpha-D-glucose <=> 2-Oxoglutarate + dTDP-3-amino-3,6-dideoxy-D-glucose | dG'0 6.7 +/- 0.6 kcal/mol (eQuilibrator)
12. rxn01999 | dTDP-4-amino-4,6-dideoxy-D-glucose:2-oxoglutarate aminotransferase | 2-Oxoglutarate + dTDP-4-amino-4,6-dideoxy-D-glucose <=> L-Glutamate + dTDP-4-oxo-6-deoxy-D-glucose | EC 2.6.1.33; dG'0 -0.4 +/- 0.0 kcal/mol (openTECR)
13. rxn04285 | dTDP-3-amino-3,6-dideoxy-alpha-D-glucopyranose:2-oxoglutarate aminotransferase | L-Glutamate + dTDP-3-oxo-6-deoxy-D-glucose <=> 2-Oxoglutarate + dTDP-3-amino-3,6-dideoxy-D-glucose | EC 2.6.1.89
14. rxn04301 | S-adenosyl-L-methionine:dTDP-3-amino-3,6-dideoxy-alpha-D-glucopyranose 3-N,N-dimethyltransferase | 2 S-Adenosyl-L-methionine + dTDP-3-amino-3,6-dideoxy-D-glucose <=> 2 S-Adenosyl-homocysteine + 2 H+ + dTDP-D-mycaminose | EC 2.1.1.235
15. rxn04300 | R06438 | dTDP-6-deoxy-D-allose => 2 H+ + dTDP-4-oxo-6-deoxy-D-allose | dG'0 -11.3 +/- 0.6 kcal/mol (eQuilibrator)
16. rxn39720 | dTDP-6-deoxy-alpha-D-allose:NAD+ oxidoreductase | NAD + dTDP-6-deoxy-D-allose <=> NADH + H+ + dTDP-4-oxo-6-deoxy-D-allose | EC 1.1.1.364; dG'0 2.2 +/- 0.4 kcal/mol (eQuilibrator)
17. rxn40331 | dTDP-6-deoxy-alpha-D-allose:NADP+ oxidoreductase | NADP + dTDP-6-deoxy-D-allose <=> NADPH + H+ + dTDP-4-oxo-6-deoxy-D-allose | dG'0 2.2 +/- 0.4 kcal/mol (eQuilibrator)
18. rxn04299 | R06437 | dTDP-4-oxo-6-deoxy-D-glucose <=> dTDP-4-oxo-6-deoxy-D-allose | EC 5.1.3.27; dG'0 -3.0 +/- 0.5 kcal/mol (eQuilibrator)
19. rxn04305 | R06443 | Maltol => dTDP 1-ester with (6R)-5,6-dihydro-4-hydroxy-6-methyl-5-oxo-2H-pyran
20. rxn04291 | R06429 | NADPH + H+ + dTDP 1-ester with (6R)-5,6-dihydro-4-hydroxy-6-methyl-5-oxo-2H-pyran <=> NADP + dTDP-4-oxo-2,6-dideoxy-D-allose | dG'0 -2.2 +/- 0.4 kcal/mol (eQuilibrator)
21. rxn04295 | R06433 | dTDP-4-oxo-2,6-dideoxy-D-allose <=> dTDP-4-oxo-2,6-dideoxy-L-mannose | dG'0 0.0 +/- 0.0 kcal/mol (eQuilibrator)
22. rxn04296 | R06434 | NADPH + H+ + dTDP-4-oxo-2,6-dideoxy-L-mannose <=> NADP + dTDP-L-olivose | dG'0 -2.2 +/- 0.4 kcal/mol (eQuilibrator)
23. rxn04294 | R06432 | S-Adenosyl-L-methionine + dTDP-L-olivose <=> S-Adenosyl-homocysteine + H+ + dTDP-L-oleandrose
24. rxn14035 | dTDP-3-aminohexose N,N-dimethyltransferase (dTDP-L-megosamine-forming) | dTDP-L-megosamine => dTDP-beta-L-daunosamine | EC 2.1.1.-
25. rxn14366 | TDP-3-keto-6-deoxyhexose 3-aminotransaminase | dTDP-beta-L-daunosamine => dTDP 1-ester with 2,6-dideoxy-L-erythro-hexopyranos-3-ulose | EC 2.6.1.-
26. rxn04303 | R06441 | dTDP 1-ester with 2,6-dideoxy-L-erythro-hexopyranos-3-ulose => 2 H+ + dTDP 1-ester with (6S)-5,6-dihydro-4-hydroxy-6-methyl-5-oxo-2H-pyran | dG'0 -11.3 +/- 0.6 kcal/mol (eQuilibrator)
27. rxn04302 | R06440 | dTDP 1-ester with (6R)-5,6-dihydro-4-hydroxy-6-methyl-5-oxo-2H-pyran <=> dTDP 1-ester with (6S)-5,6-dihydro-4-hydroxy-6-methyl-5-oxo-2H-pyran | dG'0 0.0 +/- 0.0 kcal/mol (eQuilibrator)
28. rxn14293 | dTDP-4-amino-4,6-dideoxy-D-glucose ammonia-lyase (dTDP-3-oxo-4,6-dideoxy-D-glucose-forming) | dTDP-4-amino-4,6-dideoxy-D-glucose <=> NH3 + dTDP-3-oxo-4,6-dideoxy-D-glucose | EC 4.3.1.-
29. rxn04288 | dTDP-3-amino-3,4,6-trideoxy-D-glucose:2-oxoglutarate aminotransferase | L-Glutamate + dTDP-3-oxo-4,6-dideoxy-D-glucose <=> 2-Oxoglutarate + dTDP-3-amino-3,4,6-trideoxy-D-glucose | EC 2.6.1.-
30. rxn15872 | dTDP-4-amino-2,3,4,6-tetradeoxy-D-glucose:2-oxoglutarate aminotransferase | L-Glutamate + dTDP-4-oxo-2,3,6-trideoxy-D-glucose <=> 2-Oxoglutarate + dTDP-4-amino-2,3,4,6-tetradeoxy-D-glucose | EC 2.6.1.-, 2.6.1.110; dG'0 6.7 +/- 0.6 kcal/mol (eQuilibrator)
31. rxn15873 | S-adenosyl-L-methionine:dTDP-4-amino-2,3,4,6-tetradeoxy-D-glucose N-methyltransferase (dTDP-D-forosamine-forming) | 2 S-Adenosyl-L-methionine + dTDP-4-amino-2,3,4,6-tetradeoxy-D-glucose <=> 2 S-Adenosyl-homocysteine + 2 H+ + dTDP-D-forosamine | EC 2.1.1.-, 2.1.1.324
32. rxn15870 | R08929 | dTDP-D-angolosamine => dTDP-2,6-dideoxy-D-kanosamine
33. rxn15869 | R08928 | dTDP-2,6-dideoxy-D-kanosamine => dTDP-3-oxo-2,6-dideoxy-D-glucose
34. rxn15868 | R08927 | dTDP-3-oxo-2,6-dideoxy-D-glucose => 2 H+ + dTDP 1-ester with (6R)-5,6-dihydro-4-hydroxy-6-methyl-5-oxo-2H-pyran | dG'0 -11.3 +/- 0.6 kcal/mol (eQuilibrator)
35. rxn04292 | R06430 | NADPH + H+ + dTDP 1-ester with (6R)-5,6-dihydro-4-hydroxy-6-methyl-5-oxo-2H-pyran <=> NADP + dTDP-4-oxo-2,6-dideoxy-D-glucose | EC 1.17.1.-
36. rxn15871 | R08930 | dTDP-4-oxo-2,3,6-trideoxy-D-glucose => dTDP-4-oxo-2,6-dideoxy-alpha-D-glucose
37. rxn39719 | unnamed reaction | NADPH + H+ + dTDP 1-ester with (6R)-5,6-dihydro-4-hydroxy-6-methyl-5-oxo-2H-pyran <=> NADP + dTDP-4-oxo-2,6-dideoxy-alpha-D-glucose | dG'0 -2.2 +/- 0.4 kcal/mol (eQuilibrator)
38. rxn39911 | dTDP-4-amino-4,6-dideoxy-D-glucose ammonia-lyase (dTDP-3-oxo-4,6-dideoxy-D-glucose-forming) | dTDP-4-amino-4,6-dideoxy-D-glucose => NH3 + dTDP-3-oxo-4,6-dideoxy-alpha-D-glucose | dG'0 -6.3 +/- 0.6 kcal/mol (eQuilibrator)
39. rxn39718 | dTDP-3-amino-3,4,6-trideoxy-D-glucose:2-oxoglutarate aminotransferase | L-Glutamate + dTDP-3-oxo-4,6-dideoxy-alpha-D-glucose <=> 2-Oxoglutarate + dTDP-3-amino-3,4,6-trideoxy-alpha-D-glucose | dG'0 6.7 +/- 0.6 kcal/mol (eQuilibrator)
40. rxn03814 | S-adenosyl-L-methionine:dTDP-3-amino-3,4,6-trideoxy-alpha-D-glucopyranose 3-N,N-dimethyltransferase | 2 S-Adenosyl-L-methionine + dTDP-3-amino-3,4,6-trideoxy-alpha-D-glucose <=> 2 S-Adenosyl-homocysteine + 2 H+ + dTDP-alpha-D-desosamine | EC 2.1.1.234
41. rxn39914 | dTDP-3-aminohexose N,N-dimethyltransferase (dTDP-L-megosamine-forming) | dTDP-L-megosamine => dTDP-L-ristosamine
42. rxn39913 | TDP-3-keto-6-deoxyhexose 3-aminotransaminase | dTDP-L-ristosamine => dTDP 1-ester with 2,6-dideoxy-L-erythro-hexopyranos-3-ulose
43. rxn14295 | TDP-4-keto-6-deoxyhexose 3,4-isomerase | dTDP-4-oxo-2,6-dideoxy-L-mannose <=> dTDP 1-ester with 2,6-dideoxy-L-erythro-hexopyranos-3-ulose | EC 5.3.1.-; dG'0 -0.0 +/- 0.0 kcal/mol (eQuilibrator)
44. rxn40124 | dTDP-6-deoxy-beta-L-talose 4-epimerase | dTDP-6-deoxy-L-talose <=> dTDP-rhamnose | EC 5.1.3.25; dG'0 0.0 +/- 0.0 kcal/mol (eQuilibrator)
45. rxn15874 | dTDP-6-deoxy-L-mannose:NADP+ 4-oxidoreductase (3,5-epimerizing) | NADP + dTDP-rhamnose <=> NADPH + H+ + dTDP-4-oxo-6-deoxy-D-glucose | EC 1.1.1.-; dG'0 5.2 +/- 0.5 kcal/mol (eQuilibrator)
46. rxn04290 | R06428 | dTDP-4-oxo-6-deoxy-D-glucose => H2O + dTDP 1-ester with (6R)-5,6-dihydro-4-hydroxy-6-methyl-5-oxo-2H-pyran | EC 4.2.1.-
47. rxn04297 | S-adenosyl-L-methionine:dTDP-4-oxo-2,6-dideoxy-L-mannose 3-C-methyltransferase | S-Adenosyl-L-methionine + dTDP-4-oxo-2,6-dideoxy-L-mannose <=> S-Adenosyl-homocysteine + H+ + dTDP-3-methyl-4-oxo-2,6-dideoxy-L-glucose | EC 2.1.1.-
48. rxn04298 | dTDP-L-mycarose:NADP+ 4-oxidoreductase | NADPH + H+ + dTDP-3-methyl-4-oxo-2,6-dideoxy-L-glucose <=> NADP + dTDP-L-mycarose | EC 1.1.1.-
49. rxn14389 | dTDP-L-mycarose:NADP+ 4-oxidoreductase | NADPH + H+ + dTDP-3-methyl-4-oxo-2,6-dideoxy-L-glucose <=> NADP + dTDP-beta-L-mycarose | dG'0 -2.2 +/- 0.4 kcal/mol (eQuilibrator)
50. rxn15758 | R08598 | dTDP-4-oxo-2,6-dideoxy-L-mannose => 2 H+ + dTDP 1-ester with (6S)-5,6-dihydro-4-hydroxy-6-methyl-5-oxo-2H-pyran | dG'0 -11.3 +/- 0.6 kcal/mol (eQuilibrator)

These steps belong to the KEGG pathway Polyketide sugar unit biosynthesis.